# two-component system, OmpR family, sensor histidine kinase YxdK
KEGG ortholog K11633
Symbol: yxdK
EC: 2.7.13.3

[Pathways]
- Two-component system (map02020)

[Functional classification]
- KEGG Orthology (KO) > Brite Hierarchies > Protein families: metabolism > Protein kinases
- KEGG Orthology (KO) > Brite Hierarchies > Protein families: signaling and cellular processes > Two-component system
- Enzymes > 2. Transferases > 2.7  Transferring phosphorus-containing groups > 2.7.13  Protein-histidine kinases > 2.7.13.3  histidine kinase
- Protein kinases > Histidine kinases > OmpR family
- Two-component system > OmpR family > YxdK-YxdJ (antimicrobial peptide response)

[Genes in model organisms]
- Bacillus subtilis subsp. subtilis 168: yxdK

[Cross-references]
- COG: COG0642
- GO: 0000155

[References]
- Pietiainen M et al. Cationic antimicrobial peptides elicit a complex stress response in Bacillus subtilis that involves ECF-type sigma factors and two-component signal transduction systems. Microbiology 151:1577-92 (2005) PMID:15870467 [Bacillus]
